Pathway figure: CGAS-STING interaction network with other immune cells and its regulatory role in tumor immunity
Paper: Demystifying the cGAS-STING pathway: precision regulation in the tumor immune microenvironment. Qingyang Wang, et al. Mol Cancer. 2025;24(NA). PMC12160120, F5
Candidate Homo sapiens genes, from OCR of the figure and alias matching: CGAS, EEF2K, NDUFA13, CXCL9, CD68, SOCS1, STAT3, ARG1, PC

Caption: The cGAS-STING interaction network with other immune cells and its regulatory role in tumor immunity. In NK cells, activation of the cGAS-STING pathway (such as via eEF2K inhibition-induced DNA damage) drives the secretion of chemokines such as IL-2 and CXCL9, enhancing NK cell recruitment to tumors and cytotoxic activity. Intrinsic STING signaling in NK cells further suppresses tumor metastasis through autonomous IFN-γ production and synergistic cooperation with CD8+ T cells. For MDSCs, STING activation disrupts their differentiation and immunosuppressive functions by suppressing STAT3 signaling (such as via reduced IL-6/GM-CSF production). B cells exhibit dual regulation: The STING agonist cGAMP induces apoptosis of malignant B cells and activates T cell responses. However, excessive STING activation may trigger Breg amplification and inhibit NK cell cytotoxicity via IL-35
